SPATA24
Organism: Homo sapiens
Identifier: Q86W54
Protein name: Spermatogenesis-associated protein 24

Regulation collected from pathway and interaction resources:
- FOXP3 (Forkhead box protein P3) regulates transcription of SPATA24 [HTRIdb; PMID 20554955]
- Binding partners, no direction known: CEP72 [HINT, IntAct; PMID 33961781, 25416956]

Intercellular roles and location: intracellular